Reaction: 3-(3,4-dihydroxyphenyl)propanoyl-CoA:(2E)-3-(3,4-dihydroxyphenyl)prop-2-enoate CoA-transferase
KEGG reaction R11206

## Equation
Dihydrocaffeoyl-CoA + Caffeate <=> 3,4-Dihydroxyphenylpropanoate + Caffeoyl-CoA

## Compounds
* Caffeoyl-CoA (C00323, C30H42N7O19P3S)
* Caffeate (C01197, C9H8O4)
* 3,4-Dihydroxyphenylpropanoate (C10447, C9H10O4)
* Dihydrocaffeoyl-CoA (C21175, C30H44N7O19P3S)

## Substrate-product pairs
* 3,4-Dihydroxyphenylpropanoate / Dihydrocaffeoyl-CoA (RC00014)
* Caffeoyl-CoA / Caffeate (RC00131)

## Enzymes
* caffeate CoA-transferase (EC 2.8.3.23)

## Cross-references
* RHEA: 38030
